NCOA6 (nuclear receptor coactivator 6)
Signalling relations curated in SPIKE. Organism: Homo sapiens.

- Member of: MLL3/4-COMPASS (complex)
- Interacts with: ALG1 [PMID 12039952]; NCOA6 (Y2H) [PMID 10866662]; NCOA6 (Y2H) [PMID 10866662]; VDR (Y2H) [PMID 10866662, 17145710]; CREBBP (Y2H) [PMID 17145710]; RBM14 (IP) [PMID 16713569]; NPM1 (Y2H) [PMID 10866662]; ALK (Y2H) [PMID 17145710]; THRA (Y2H) [PMID 10866662, 17145710]; THRB (Y2H) [PMID 10866662, 17145710]; ESR1 (Y2H) [PMID 10866662, 17145710]; ATF2 [PMID 14734562]; PAG1 [PMID 10866662]; GHR (Y2H) [PMID 17145710]; RXRA (Y2H) [PMID 10866662, 17145710]; RARA (IP) [PMID 16713569]; RB1 (IP) [PMID 14645241]; DICER1 (IP) [PMID 16142218]; PRMT2 (Y2H) [PMID 17145710]; AR (IP) [PMID 14645241]; SMAD3 (Y2H) [PMID 15231748]; SMAD2 (Y2H) [PMID 15231748]; PPARG [PMID 10788465]